OSR1 (odd-skipped related 1 (Drosophila))
Signalling relations curated in SPIKE. Organism: Homo sapiens.

- Upstream: ATM regulates (effect not stated) OSR1 by phosphorylation [Bennetzen 2010, PMID 20164059]
- Interacts with: FTSJ1 (IP) [PMID 17353931]; OSR1 (IP) [PMID 17353931]; OSR1 (IP) [PMID 17353931]